One subsystem of plata_orig_xml (BioModels MODEL2408040005), a genome-scale metabolic model of an unnamed organism: 8 reactions and 19 genes.

1. glycerol-3-phosphate dehydrogenase (NAD+), EC 1.1.1.8
   Dihydroxyacetone_phosphate + H + Nicotinamide adenine dinucleotide reduced → Glycerol 3 phosphate + NAD+  (apicoplast)
   Genes: PF11_0157

2. NADH dehydrogenase (ubiquinone-8 ), EC 1.6.5.3
   H + Nicotinamide adenine dinucleotide reduced + Ubiquinone_8 → NAD+ + Ubiquinol_8  (mitochondria)
   Genes: PFI0735c

3. SUCD2_u6m_mt, EC 1.3.5.1
   Ubiquinone_8 + Succinate → Fumarate + Ubiquinol_8  (mitochondria)
   Genes: (PF10_0334) or (PFL0630w)

4. DHORD2_mt, EC 1.3.5.2
   S_Dihydroorotate + Ubiquinone_8 → Orotate + Ubiquinol_8  (mitochondria)
   Genes: PFF0160c

5. CYOOm_mt, EC 1.9.3.1
   4 Ferrocytochrome_c [mitochondria] + 6 H [mitochondria] + O2 [mitochondria] → 4 Ferricytochrome_c [mitochondria] + 2 H2O [mitochondria] + 6 H [cytoplasm]
   Genes: (mal_mito_2) and (mal_mito_1) and (PF14_0288) and (PFI1365w) and (PFI1375w) and (PF14_0331) and (PF14_0721)

6. CYOR_u6m_mt, EC 1.10.2.2
   2 Ferricytochrome_c + Ubiquinol_8 → 2 Ferrocytochrome_c + 2 H + Ubiquinone_8  (mitochondria)
   Genes: (PF14_0248) and (PF14_0373) and (PF10_0120) and (PF3D7_0211300) and (mal_mito_3)

7. G3PD_mt, EC 1.1.5.3, 1.1.5.4
   Glycerol 3 phosphate [cytoplasm] + Ubiquinone_8 [mitochondria] → Dihydroxyacetone_phosphate [cytoplasm] + Ubiquinol_8 [mitochondria]
   Genes: PFC0275w

8. Glycerol 3 phosphate dehydrogenase  NAD, EC 1.1.1.8
   Dihydroxyacetone_phosphate + H + Nicotinamide adenine dinucleotide reduced → Glycerol 3 phosphate + NAD+  (cytoplasm)
   Genes: (PFL0780w) or (PF11_0157)

Subsystem: Others MitochondrialElectronFlow